Complex: DAXX-ATRX histone H3-specific chaperone complex
Organism: Homo sapiens
Complex Portal accession: CPX-26388
Also called: ATRX:DAXX chromatin remodeling complex
Assembly: Heterodimer

ATP-dependent chromatin remodeling complex which promotes the replication-independent incorporation of H3.3 into telomeric, pericentromeric, and other repetitive DNA regions. DAXX acts as the targeting subunit recognising a combination of the methylation states of H3K9 and H3K4 and associating with CBX5.

Properties: ATRX and DAXX binding regions form a compact five-helical bundle with a central hydrophobic core and two flanking polar clusters.

Gene Ontology: nuclear body (GO:0016604); ATP-dependent chromatin remodeler activity (GO:0140658); chromatin remodeling (GO:0006338); ATP-dependent histone chaperone activity (GO:0140674)

Components:
1. ATRX (Chromatin remodeler ATRX, UniProt P46100), 1 copy
2. DAXX (Death domain-associated protein 6, UniProt Q9UER7), 1 copy

EC: 3.6.4.12
Rhea reactions: RHEA:13065
PDB structures: 5Y18, 5GRQ
Evidence: physical interaction evidence used in manual assertion (ECO:0000353); intact:EBI-371435
References: PMID 28875424, PMID 12953102, PMID 26340527